Blockade of the Arid5a/IL-6/STAT3 axis underlies the anti-inflammatory effect of Rbpjl in acute pancreatitis
Blockade of the Arid5a/IL-6/STAT3 axis underlies the anti-inflammatory effect of Rbpjl in acute pancreatitis. Jiachen Lv, et al. Cell Biosci. 2022;12:95. PMC9208186, F7

The molecular mechanism plot for the role of Rbpjl in AP. Rbpjl down-regulates Arid5a expression by binding to the Arid5a promoter region, thus reducing IL-6 expression and STAT3 protein phosphorylation, and STAT3 translocation into nuclei. Further, Rbpjl inhibits activation of the IL-6/STAT3 signaling pathway, and the production of inflammatory factors TNF-α, IL-1β and IL-6, thereby alleviating AP

Candidate Homo sapiens genes, from OCR of the figure and alias matching: RBPJ, ARID5A, STAT3, IL1B
